ctsk (ZFIN:ZDB-GENE-001205-4)
GO-CAM causal activity model. Organism: Danio rerio.

Annotated activities:
- ctsk acts causally upstream of or within cartilage development [genetic interaction: PMID 26404503]
- ctsk acts causally upstream of or within response to mechanical stimulus [direct assay: PMID 23632157]
- ctsk acts causally upstream of or within bone development [genetic interaction: PMID 26404503]